Organism: Saccharomyces cerevisiae S288C
Location: Vacuole membrane; Multi-pass membrane protein
General function: Involved in ATP binding
Specific function: Cooperates for the ATP-dependent vacuolar transport of bilirubin and glutathione conjugates

Metabolites
Glutathione

Gene Ontology
Component: cell part; membrane part; intrinsic to membrane; integral to membrane
Function: hydrolase activity; hydrolase activity, acting on acid anhydrides; hydrolase activity, acting on acid anhydrides, in phosphorus-containing anhydrides; primary active transmembrane transporter activity; binding; P-P-bond-hydrolysis-driven transmembrane transporter activity; nucleoside binding; ATPase activity, coupled to transmembrane movement of substances; purine nucleoside binding; pyrophosphatase activity; adenyl nucleotide binding; nucleoside-triphosphatase activity; adenyl ribonucleotide binding; ATPase activity; ATP binding; nucleotide binding; transporter activity; transmembrane transporter activity; active transmembrane transporter activity; catalytic activity
Process: transport; transmembrane transport; establishment of localization

References
PMID 8810043, PMID 9046100, PMID 9169871, PMID 2545538, PMID 10790694, PMID 12044871, PMID 15665377, PMID 16847258, PMID 17330950, PMID 17287358, PMID 17563356, PMID 18407956

Protein: Bile pigment transporter 1 (BPT1, YLL015W, UniProt P14772)